(3S)-malyl-CoA thioesterase
Rhea reaction RHEA:38291

Enzyme classification: EC 3.1.2.30, (3S)-malyl-CoA thioesterase
Equation: (S)-malyl-CoA + H2O = (S)-malate + CoA + H(+)
Left side:
- (S)-malyl-CoA [(3S)-3-carboxy-3-hydroxypropanoyl-CoA(5−)]: CHEBI:57317; formula C25H35N7O20P3S, charge -5; SMILES CC(C)(COP(=O)([O-])OP(=O)([O-])OC[C@H]1O[C@@H](n2cnc3c(N)ncnc32)[C@H](O)[C@@H]1OP(=O)([O-])[O-])[C@@H](O)C(=O)NCCC(=O)NCCSC(=O)C[C@H](O)C(=O)[O-]
- H2O [water]: CHEBI:15377; formula H2O, charge 0; SMILES O
Right side:
- (S)-malate [(S)-malate(2−)]: CHEBI:15589; formula C4H4O5, charge -2; SMILES O=C([O-])C[C@H](O)C(=O)[O-]
- CoA [coenzyme A(4−)]: CHEBI:57287; formula C21H32N7O16P3S, charge -4; SMILES CC(C)(COP(=O)([O-])OP(=O)([O-])OC[C@H]1O[C@@H](n2cnc3c(N)ncnc32)[C@H](O)[C@@H]1OP(=O)([O-])[O-])[C@@H](O)C(=O)NCCC(=O)NCCS
- H(+) [hydron]: CHEBI:15378; formula H, charge 1; SMILES [H+]
Reaction SMILES (left to right): CC(C)(COP(=O)([O-])OP(=O)([O-])OC[C@H]1O[C@@H](N2C=NC3=C2N=CN=C3N)[C@H](O)[C@@H]1OP(=O)([O-])[O-])[C@@H](O)C(=O)NCCC(=O)NCCSC(=O)C[C@H](O)C(=O)[O-].[H]O[H]>>O=C([O-])C[C@H](O)C(=O)[O-].CC(C)(COP(=O)([O-])OP(=O)([O-])OC[C@H]1O[C@@H](N2C=NC3=C2N=CN=C3N)[C@H](O)[C@@H]1OP(=O)([O-])[O-])[C@@H](O)C(=O)NCCC(=O)NCCS.[H+]
Status: approved, chemically balanced.
Gene Ontology function: GO:0016289 acyl-CoA hydrolase activity
Cross-references: MetaCyc RXN-14937; KEGG R10612
Specific form of: omega-dicarboxyl-CoA + H2O = a dicarboxylate + CoA + H(+) (RHEA:78267)

Enzymes curated in Swiss-Prot (8 proteins, 8 organisms):
- Cereibacter sphaeroides (strain ATCC 17023 / DSM 158 / JCM 6121 / CCUG 31486 / LMG 2827 / NBRC 12203 / NCIMB 8253 / ATH 2.4.1.) (Rhodobacter sphaeroides): mcl2, (3S)-malyl-CoA thioesterase (D3JV05; experimental; PMID:20047909)
- Haloarcula marismortui (strain ATCC 43049 / DSM 3752 / JCM 8966 / VKM B-1809) (Halobacterium marismortui): aceB, Apparent malate synthase (Q5V0X0; experimental; PMID:21252347)
- Homo sapiens (Human): CLYBL, Citramalyl-CoA lyase, mitochondrial (Q8N0X4; physiological direction left-to-right; experimental; PMID:29056341)
- Cereibacter sphaeroides (strain ATCC 17025 / ATH 2.4.3) (Rhodobacter sphaeroides): mcl2, (3S)-malyl-CoA thioesterase (A4WNM9)
- Cereibacter sphaeroides (strain ATCC 17029 / ATH 2.4.9) (Rhodobacter sphaeroides): mcl2, (3S)-malyl-CoA thioesterase (A3PN16)
- Cereibacter sphaeroides (strain KD131 / KCTC 12085) (Rhodobacter sphaeroides): mcl2, (3S)-malyl-CoA thioesterase (B9KNB6)
- Mus musculus (Mouse): Clybl, Citramalyl-CoA lyase, mitochondrial (Q8R4N0; physiological direction left-to-right; by similarity)
- Rattus norvegicus (Rat): Clybl, Citramalyl-CoA lyase, mitochondrial (Q5I0K3; physiological direction left-to-right; by similarity)

Literature: PMID:21252347, PMID:20047909, PMID:29056341
